austinol biosynthetic gene cluster (FunBGCs FBGC00002)

Organism: Aspergillus nidulans FGSC A4
Core enzymes: NR-PKS, TC (Pyr4)

Genes, in cluster order
- ausB (AN8379.2; EAA66899.1): FAD-dependent monooxygenase AusB
- AN8380.2 (EAA66900.1): truncated terpene cyclase AN8380
- ausC (AN8381.2; EAA66901.1): FAD-dependent monooxygenase AusC
- AN8382.2 (EAA67004.1): hypothetical protein AN8382
- ausA (AN8383.2; EAA67005.1): polyketide synthase AusA
- ausD (AN8384.2; EAA67006.1): methyltransferase AusD

References: PMID 22329759, doi:10.1021/ja209809t